Regulator: LGR4 (leucine rich repeat containing G protein-coupled receptor 4)
Species: Homo sapiens
Database: CollecTRI2
Regulator class: other regulator or complex
Content: signed links from curated resources and from text mining of abstracts (ExTRI2); counts in brackets are statements of an increase or a decrease

Activated targets (2):
- AR (androgen receptor): Pavlidis2021; PMID 20023170
- ESR1 (estrogen receptor 1): Pavlidis2021; PMID 20023170
